Glycerol degradation via glycerol kinase pathway in Albidiferax ferrireducens (strain ATCC BAA-621 / DSM 15236 / T118) (Rhodoferax ferrireducens)

Class: Polyol metabolism

Sub-pathway: sn-glycerol 3-phosphate from glycerol
Step 1 of 1: Glycerol kinase, gene glpK (Rfer_3678), UniProt Q21S75, EC 2.7.1.30
  glycerol + ATP = sn-glycerol 3-phosphate + ADP + H(+) [RHEA:21644]
  Regulation: Inhibited by fructose 1,6-bisphosphate (FBP).
  Evidence for the pathway: by sequence model
